Chorismate biosynthesis in Synechocystis sp. (strain ATCC 27184 / PCC 6803 / Kazusa)

Class: Metabolic intermediate biosynthesis

Sub-pathway: chorismate from D-erythrose 4-phosphate and phosphoenolpyruvate
Step 2 of 7: 3-dehydroquinate synthase, gene aroB (slr2130), UniProt P73997, EC 4.2.3.4
  7-phospho-2-dehydro-3-deoxy-D-arabino-heptonate = 3-dehydroquinate + phosphate [RHEA:21968]
  Cofactors: NAD(+), Co(2+), Zn(2+)
  Location: Cytoplasm
  Function: Catalyzes the conversion of 3-deoxy-D-arabino-heptulosonate 7-phosphate (DAHP) to dehydroquinate (DHQ).
  Evidence for the pathway: by sequence model
Step 3 of 7: 3-dehydroquinate dehydratase, gene aroQ (sll1112), UniProt P73367, EC 4.2.1.10
  3-dehydroquinate = 3-dehydroshikimate + H2O [RHEA:21096]
  Function: Catalyzes a trans-dehydration via an enolate intermediate.
Step 4 of 7: Shikimate dehydrogenase (NADP(+)), gene aroE (slr1559), UniProt P74591, EC 1.1.1.25
  shikimate + NADP(+) = 3-dehydroshikimate + NADPH + H(+) [RHEA:17737]
  Evidence for the pathway: by sequence model
Step 5 of 7: Shikimate kinase, gene aroK (sll1669), UniProt P72796, EC 2.7.1.71
  shikimate + ATP = 3-phosphoshikimate + ADP + H(+) [RHEA:13121]
  Cofactors: Mg(2+)
  Location: Cytoplasm
  Function: Catalyzes the specific phosphorylation of the 3-hydroxyl group of shikimic acid using ATP as a cosubstrate.
  Evidence for the pathway: by sequence model
Step 6 of 7: 3-phosphoshikimate 1-carboxyvinyltransferase, gene aroA (slr0444), UniProt Q59975, EC 2.5.1.19
  3-phosphoshikimate + phosphoenolpyruvate => 5-O-(1-carboxyvinyl)-3-phosphoshikimate + phosphate [RHEA:21256]
  Location: Cytoplasm
  Evidence for the pathway: by sequence model
Step 7 of 7: Chorismate synthase, gene aroC (sll1747), UniProt P23353, EC 4.2.3.5
  5-O-(1-carboxyvinyl)-3-phosphoshikimate = chorismate + phosphate [RHEA:21020]
  Cofactors: FMNH2
  Evidence for the pathway: by sequence model
